# plexin
Organism: Homo sapiens
Source: Almen2009, functional category of intercellular communication
Parent category: receptor

Members (8):
- PLXNA1, PLXNA3, PLXNA4, PLXNB1, PLXNB2, PLXNB3, PLXNC1, PLXND1